Organism: Homo sapiens

Steps (the source gives no order):

Reaction 1: ADORA2A,B bind Ade-Rib
Equation: Ade-Rib [extracellular region] + ADORA2A,B [plasma membrane] → ADORA2A,B:Ade-Rib [plasma membrane]
Adenosine receptors A2a and A2b (ADORA2A and ADORA2B) bind extracellular adenosine (Ado-Rib) and are believed to play a role in regulating myocardial oxygen consumption and coronary blood flow (Peterfreund 1996). The A2A receptor is responsible for regulating myocardial blood flow by vasodilation of the coronary arteries, which increases blood flow to the myocardium, but may lead to hypotension. Just as in A1 receptors, this normally serves as a protective mechanism. A2B receptor work (Pierce KD et al, 1992) has lagged behind research in the other adenosine receptors.
Both ADORA receptors mediate their actions by coupling with the G protein alpha s subunit which activates adenylyl cyclase and increases intracellular cAMP concentrations. In surfactant physiology, the receptor:adenosine complex positively regulates surfactant export from lamellar bodies. (Cooper JA et al, 1995; Linden J et al, 1999). Adenosine deaminase (CECR1, ADA2) degrades extracellular adenosine (Ade-Rib), reducing or neutralising the positive regulatory effect of adenosine in surfactant export.
Where:
  Ade-Rib = adenosine
  ADORA2A,B = any of ADORA2B, ADORA2A
  ADORA2A,B:Ade-Rib = complex of Ade-Rib, ADORA2A,B
PMID: 8527267, 8522976, 1325798, 10496952
Leads on, in another pathway, to: ADORA2B:Ade-Rib binds heterometric G-protein Gs; Liganded Gs-activating GPCRs bind inactive heterotrimeric Gs

Reaction 2: A1 and A3 receptors bind adenosine
Equation: ADORA1,3 [plasma membrane] + Ade-Rib [extracellular region] → ADORA1,3:Ade-Rib [plasma membrane]
The A1 receptor (Libert F et al, 1992) has an inhibitory function on most of the tissues in which it is expressed. In the brain, it slows metabolic activity and also decreases heart rate. The A1, together with A2a receptors, are believed to play a role in regulating myocardial oxygen consumption and coronary blood flow.
The A3 receptor (Salvatore CA et al, 1993) mediates a sustained cardioprotective function during cardiac ischemia and it is involved in the inhibition of neutrophil degranulation in neutrophil-mediated tissue injury.
Both the A1 and A3 receptors mediate their effects by coupling with the G protein alpha i subunit which inhibits adenylyl cyclase (Wise A et al, 1999).
Where:
  ADORA1,3 = any of ADORA3, ADORA1
  ADORA1,3:Ade-Rib = complex of ADORA1,3, Ade-Rib
PMID: 10029519, 8234299, 1530647
Leads on, in another pathway, to: Liganded Gi-activating GPCRs bind inactive heterotrimeric G-protein Gi

Genes (4): ADORA1, ADORA2A, ADORA2B, ADORA3

Name of the pathway: Adenosine P1 receptors
Reactome R-HSA-417973

Part of: Nucleotide-like (purinergic) receptors

The adenosine receptors (P1 receptors) are a class of purinergic receptors, G-protein coupled receptors with adenosine as their endogenous ligand.In humans, there are four adenosine receptors. Each is encoded by a separate gene and the four receptors have distinct, though overlapping, functions. For instance, both A1 and A2A receptors play roles in the heart, regulating myocardial oxygen consumption and coronary blood flow. They also have important roles in the brain, regulating the release of other neurotransmitters such as dopamine and glutamate. The A2B and A3 receptors are located peripherally and are involved in processes such as inflammation and immune responses. Fredholm BB et al, 2001).
PMID: 11734617